Relations of Homo sapiens CBFB in Comparative Toxicogenomics Database, through Pathway Commons
Pathway Commons computed the links between genes from records about chemicals. Many just mean that two genes share a chemical or a treatment in the cited papers.

CBFB has its expression controlled by NOG [PMID 27188386].
CBFB has its state changed by AQP7 [PMID 11972053, 32406909]; AQP9 [PMID 11972053, 19341753, 32406909]; AS3MT [PMID 28537708, 32406909]; CTSL [PMID 23968587, 32406909]; GSTO1 [PMID 16930657, 32406909]; PNP [PMID 12928150, 19248796, 32406909]; SLCO1B1 [PMID 16479312, 32406909].
CBFB is affected by 17beta-estradiol [PMID 19167446, 32622090]; Arsenic [PMID 25304211]; Delta(9)-tetrahydrocannabinol [PMID 29691375]; Enterolactone [PMID 19167446]; FR900359 [PMID 37730182]; Resveratrol [PMID 19167446, 23557933]; aflatoxin B1 [PMID 20106945, 27153756]; all-trans-retinoic acid [PMID 33167477]; arsenite(3-) [PMID 32406909]; benzo[a]pyrene [PMID 27901495, 32234424]; benzo[a]pyrene diol epoxide I [PMID 19150397, 20018196]; bisphenol A [PMID 31601247]; cannabidiol [PMID 27918106]; cobalt dichloride [PMID 19320972]; copper(II) sulfate [PMID 19549813, 19789285]; coumestrol [PMID 19167446]; cyclosporin A [PMID 20106945]; dorsomorphin [PMID 27188386]; doxorubicin [PMID 29803840]; entinostat [PMID 26272509, 27188386]; geraniol [PMID 27683099]; hydrogen peroxide [PMID 20044591]; ivermectin [PMID 32959892]; malathion [PMID 32069766]; menadione [PMID 20044591].
CBFB is affected by methylmercury chloride [PMID 28001369]; motexafin gadolinium [PMID 16357179]; paracetamol [PMID 22230336, 29067470]; tert-butyl hydroperoxide [PMID 15336504]; trichostatin A [PMID 28542535]; urethane [PMID 28818685]; valproic acid [PMID 25979313]; zinc acetate [PMID 16357179].
CBFB is in a complex with G3BP1.